Metaproterenol
Mus musculus, Comparative Toxicogenomics Database, MeSH D009921

Metaproterenol results in increased expression of protein:
- Bax, Bnip1, Clu (PMID 15052282)

Metaproterenol results in decreased expression of protein:
- Bcl2 (PMID 15052282)

Effects on cell and tissue processes:
- Metaproterenol promotes the reaction [INS protein results in increased establishment of protein localization to plasma membrane], in 3T3-L1 Cells (PMID 30591588)
- Metaproterenol promotes the reaction [[INS protein results in increased establishment of protein localization to plasma membrane] which affects the localization of SLC2A4 protein], in 3T3-L1 Cells (PMID 30591588)
